Curated chemical-gene interactions, Comparative Toxicogenomics Database
Organism: Mus musculus

The compound results in decreased expression of protein:
- Hmox1, Nfe2l2, Runx2, Slc40a1, Spp1 (PMID 38727095)
- Gpx4, Slc7a11 (PMID 37075931)
- Mki67 (PMID 37341073)

The compound results in decreased expression of mRNA:
- Alpl, Arg1, Bmp4, Cd163, Chil3, Sp7 (PMID 38727095)

The compound results in increased expression of mRNA:
- Chac1, Ddit3 (PMID 30817950)
- Sesn2 (PMID 31323261)
- Slc7a11 (PMID 38641223)

The compound results in increased phosphorylation of protein:
- Ern1, Mapk1, Mapk3, Mapk8 (PMID 30817950)

The compound results in increased expression of protein:
- Hspa5, Wnt5a (PMID 37075931)
- Hmox1 (PMID 30817950)
- Sesn2 (PMID 31323261)

The compound analog results in increased expression of mRNA:
- Ptgs2 (PMID 24439385)

Interactions in context:
- picein inhibits the reaction [the compound results in decreased expression of ALPL mRNA] (PMID 38727095)
- picein inhibits the reaction [the compound results in decreased expression of ARG1 mRNA] (PMID 38727095)
- picein inhibits the reaction [the compound results in decreased expression of BMP4 mRNA] (PMID 38727095)
- picein inhibits the reaction [the compound results in decreased expression of CD163 mRNA] (PMID 38727095)
- GW 506033X inhibits the reaction [the compound results in increased expression of CHAC1 mRNA] (PMID 30817950)
- picein inhibits the reaction [the compound results in decreased expression of CHIL3 mRNA] (PMID 38727095)
- the compound promotes the reaction [Silicon Dioxide results in increased expression of DDIT3 protein] (PMID 37075931)
- GW 506033X inhibits the reaction [the compound results in increased expression of DDIT3 mRNA] (PMID 30817950)
- GW 506033X inhibits the reaction [the compound results in increased phosphorylation of ERN1 protein] (PMID 30817950)
- the compound promotes the reaction [Silicon Dioxide results in decreased expression of GPX4 protein] (PMID 37075931)
- picein inhibits the reaction [the compound results in decreased expression of GPX4 protein] (PMID 38727095)
- the compound inhibits the reaction [Quercetin inhibits the reaction [ochratoxin A results in increased expression of HAVCR1 mRNA]] (PMID 39053875)
- picein inhibits the reaction [the compound results in decreased expression of HMOX1 protein] (PMID 38727095)
- the compound promotes the reaction [Silicon Dioxide results in increased expression of HSPA5 protein] (PMID 37075931)
- the compound inhibits the reaction [Quercetin inhibits the reaction [ochratoxin A results in increased expression of IL1B mRNA]] (PMID 39053875)
- the compound inhibits the reaction [Quercetin inhibits the reaction [ochratoxin A results in increased expression of IL6 mRNA]] (PMID 39053875)
- GW 506033X inhibits the reaction [the compound results in increased phosphorylation of MAPK1 protein] (PMID 30817950)
- GW 506033X inhibits the reaction [the compound results in increased phosphorylation of MAPK3 protein] (PMID 30817950)
- GW 506033X inhibits the reaction [the compound results in increased phosphorylation of MAPK8 protein] (PMID 30817950)
- Butyric Acid promotes the reaction [the compound results in decreased expression of MKI67 protein] (PMID 37341073)
- the compound promotes the reaction [Silicon Dioxide results in increased expression of NFATC2 protein] (PMID 37075931)
- NFE2L2 protein affects the reaction [the compound results in increased expression of SESN2 protein] (PMID 31323261)
- picein inhibits the reaction [the compound results in decreased expression of NFE2L2 protein] (PMID 38727095)
- the compound inhibits the reaction [Quercetin inhibits the reaction [ochratoxin A results in increased expression of NTN1 mRNA]] (PMID 39053875)
- picein inhibits the reaction [the compound results in decreased expression of RUNX2 protein] (PMID 38727095)
- picein inhibits the reaction [the compound results in decreased expression of SLC40A1 protein] (PMID 38727095)
- the compound promotes the reaction [Silicon Dioxide results in decreased expression of SLC7A11 protein] (PMID 37075931)
- picein inhibits the reaction [the compound results in decreased expression of SLC7A11 protein] (PMID 38727095)
- picein inhibits the reaction [the compound results in decreased expression of SP7 mRNA] (PMID 38727095)
- picein inhibits the reaction [the compound results in decreased expression of SPP1 protein] (PMID 38727095)
- the compound inhibits the reaction [Quercetin inhibits the reaction [ochratoxin A results in increased expression of TNF mRNA]] (PMID 39053875)
- the compound inhibits the reaction [Quercetin inhibits the reaction [ochratoxin A results in increased expression of TNF protein]] (PMID 39053875)
- the compound promotes the reaction [Silicon Dioxide results in increased expression of WNT5A protein] (PMID 37075931)

Effects on cell and tissue processes:
- the compound results in decreased alkaline phosphatase activity, in Bone Marrow, Mesenchymal Stem Cells, Cells, Cultured (PMID 38727095)
- picein inhibits the reaction [the compound results in decreased alkaline phosphatase activity], in Bone Marrow, Mesenchymal Stem Cells, Cells, Cultured (PMID 38727095)
- [the compound co-treated with GW 506033X] results in increased ATP biosynthetic process, in Hippocampus, Cell Line, Transformed (PMID 30817950)
- artepillin C inhibits the reaction [the compound results in increased calcium ion import], in Hippocampus, Cell Line, Intracellular Space (PMID 31299294)
- the compound results in increased calcium ion import, in Hippocampus, Cell Line, Intracellular Space (PMID 31299294)
- kaempferide inhibits the reaction [the compound results in increased calcium ion import], in Hippocampus, Cell Line, Intracellular Space (PMID 31299294)
- kaempferol inhibits the reaction [the compound results in increased calcium ion import], in Hippocampus, Cell Line, Intracellular Space (PMID 31299294)
- the compound inhibits the reaction [AKT1 protein inhibits the reaction [Thapsigargin affects cardiac muscle cell contraction]], in Myocytes, Cardiac, Cells, Cultured (PMID 39477182)
- the compound inhibits the reaction [ursodoxicoltaurine inhibits the reaction [Palmitic Acid affects cardiac muscle cell contraction]], in Myocytes, Cardiac, Cells, Cultured (PMID 38906502)
- artepillin C inhibits the reaction [the compound results in increased cell death], in Hippocampus, Cell Line (PMID 31299294)
- EIF2AK2 protein affects the reaction [GW 506033X inhibits the reaction [the compound results in increased cell death]], in Hippocampus, Cell Line, Transformed (PMID 30817950)
- the compound results in increased cell death, in Hippocampus, Cell Line, Transformed (PMID 30817950)
- the compound results in increased cell death, in Hippocampus, Cell Line (PMID 31299294)
- GW 506033X inhibits the reaction [the compound results in increased cell death], in Hippocampus, Cell Line, Transformed (PMID 30817950)
- kaempferide inhibits the reaction [the compound results in increased cell death], in Hippocampus, Cell Line (PMID 31299294)
- kaempferol inhibits the reaction [the compound results in increased cell death], in Hippocampus, Cell Line (PMID 31299294)
- the compound results in decreased cellular metabolic process, in Hippocampus, Cell Line (PMID 31299294)
- the compound results in decreased cellular metabolic process, in Hippocampus, Neurons, Cell Line (PMID 31698019)
- the compound results in decreased cellular metabolic process, in Bone Marrow, Mesenchymal Stem Cells, Cells, Cultured (PMID 38727095)
- ferrostatin-1 inhibits the reaction [the compound results in decreased cellular metabolic process], in Hippocampus, Neurons, Cell Line (PMID 31698019)
- picein inhibits the reaction [the compound results in decreased cellular metabolic process], in Bone Marrow, Mesenchymal Stem Cells, Cells, Cultured (PMID 38727095)
- the compound inhibits the reaction [Quercetin inhibits the reaction [[ochratoxin A affects creatinine metabolic process] which results in increased abundance of Creatinine]], in Serum (PMID 39053875)
- the compound results in increased ferroptosis, in Hippocampus, Neurons, Cell Line, Transformed (PMID 36584933)
- [the compound results in increased susceptibility to Doxorubicin] which results in increased ferroptosis, in Myocardium (PMID 34648132)
- NFE2L2 protein affects the reaction [the compound results in increased ferroptosis], in Hippocampus, Neurons, Cell Line, Transformed (PMID 36584933)
- Quercetin inhibits the reaction [the compound results in increased ferroptosis], in Hippocampus, Neurons, Cell Line, Transformed (PMID 36584933)
- Quercetin inhibits the reaction [NFE2L2 protein affects the reaction [the compound results in increased ferroptosis]], in Hippocampus, Neurons, Cell Line, Transformed (PMID 36584933)
- Resveratrol inhibits the reaction [the compound results in increased ferroptosis], in Hippocampus, Neurons, Cell Line, Transformed (PMID 36584933)
- Resveratrol inhibits the reaction [NFE2L2 protein affects the reaction [the compound results in increased ferroptosis]], in Hippocampus, Neurons, Cell Line, Transformed (PMID 36584933)
- the compound results in decreased glutathione biosynthetic process, in Hippocampus, Cell Line, Transformed (PMID 30817950)
- the compound affects glutathione metabolic process, in Hippocampus, Neurons, Cell Line, Transformed, Intracellular Space (PMID 36584933)
- the compound affects glutathione metabolic process, in RAW 264.7 Cells, Macrophages (PMID 37075931)
- the compound affects glutathione metabolic process, in Bone Marrow, Mesenchymal Stem Cells, Cells, Cultured (PMID 38727095)
- [the compound affects glutathione metabolic process] which results in decreased abundance of Glutathione, in Hippocampus, Neurons, Cell Line, Transformed, Intracellular Space (PMID 36584933)
- [the compound affects glutathione metabolic process] which results in decreased abundance of Glutathione, in Bone Marrow, Mesenchymal Stem Cells, Cells, Cultured (PMID 38727095)
- [the compound affects glutathione metabolic process] which results in increased abundance of Glutathione, in RAW 264.7 Cells, Macrophages (PMID 37075931)
- picein inhibits the reaction [[the compound affects glutathione metabolic process] which results in decreased abundance of Glutathione], in Bone Marrow, Mesenchymal Stem Cells, Cells, Cultured (PMID 38727095)
- Silicon Dioxide inhibits the reaction [[the compound affects glutathione metabolic process] which results in increased abundance of Glutathione], in RAW 264.7 Cells, Macrophages (PMID 37075931)
- the compound inhibits the reaction [AKT1 protein inhibits the reaction [Thapsigargin results in increased lipid oxidation]], in Myocytes, Cardiac, Cells, Cultured (PMID 39477182)
- the compound results in increased lipid oxidation, in Bone Marrow, Mesenchymal Stem Cells, Cells, Cultured (PMID 38727095)
- [the compound results in increased lipid oxidation] which results in increased abundance of Malondialdehyde, in Bone Marrow, Mesenchymal Stem Cells, Cells, Cultured (PMID 38727095)
- [the compound results in increased susceptibility to Doxorubicin] which results in increased lipid oxidation, in Myocardium (PMID 34648132)
- [[the compound results in increased susceptibility to Doxorubicin] which results in increased lipid oxidation] which results in increased abundance of 4-hydroxy-2-nonenal, in Myocardium (PMID 34648132)
- [[the compound results in increased susceptibility to Doxorubicin] which results in increased lipid oxidation] which results in increased abundance of Malondialdehyde, in Myocardium (PMID 34648132)
- picein inhibits the reaction [[the compound results in increased lipid oxidation] which results in increased abundance of Malondialdehyde], in Bone Marrow, Mesenchymal Stem Cells, Cells, Cultured (PMID 38727095)
- the compound results in increased macrophage activation, in RAW 264.7 Cells (PMID 38727095)
- [the compound results in increased macrophage activation] which results in decreased expression of ARG1 mRNA, in RAW 264.7 Cells (PMID 38727095)
- [the compound results in increased macrophage activation] which results in decreased expression of CD163 mRNA, in RAW 264.7 Cells (PMID 38727095)
- [the compound results in increased macrophage activation] which results in decreased expression of CHIL3 mRNA, in RAW 264.7 Cells (PMID 38727095)
- picein inhibits the reaction [[the compound results in increased macrophage activation] which results in decreased expression of ARG1 mRNA], in RAW 264.7 Cells (PMID 38727095)
- picein inhibits the reaction [[the compound results in increased macrophage activation] which results in decreased expression of CD163 mRNA], in RAW 264.7 Cells (PMID 38727095)
- picein inhibits the reaction [[the compound results in increased macrophage activation] which results in decreased expression of CHIL3 mRNA], in RAW 264.7 Cells (PMID 38727095)
- picein promotes the reaction [the compound results in increased macrophage activation], in RAW 264.7 Cells (PMID 38727095)
- the compound inhibits the reaction [Quercetin inhibits the reaction [ochratoxin A results in increased necrotic cell death]], in Kidney Tubules, Proximal, Epithelial Cells (PMID 39053875)
- the compound results in decreased ossification, in Bone Marrow, Mesenchymal Stem Cells, Cells, Cultured (PMID 38727095)
- picein inhibits the reaction [the compound results in decreased ossification], in Bone Marrow, Mesenchymal Stem Cells, Cells, Cultured (PMID 38727095)
- the compound affects oxygen metabolic process, in Hippocampus, Cell Line, Transformed (PMID 30817950)
- GW 506033X inhibits the reaction [the compound affects oxygen metabolic process], in Hippocampus, Cell Line, Transformed (PMID 30817950)
- [the compound results in increased susceptibility to Doxorubicin] which results in increased positive regulation of apoptotic DNA fragmentation, in Myocardium (PMID 34648132)
- Butyric Acid promotes the reaction [the compound results in increased positive regulation of ferroptosis], in Lung (PMID 37341073)
- the compound results in increased positive regulation of ferroptosis, in Lung (PMID 37341073)
- artepillin C inhibits the reaction [the compound results in increased reactive oxygen species biosynthetic process], in Hippocampus, Cell Line, Intracellular Space (PMID 31299294)
- the compound results in increased reactive oxygen species biosynthetic process, in Hippocampus, Cell Line, Transformed, Mitochondria (PMID 30817950)
- the compound results in increased reactive oxygen species biosynthetic process, in Hippocampus, Cell Line, Intracellular Space (PMID 31299294)
- GW 506033X inhibits the reaction [the compound results in increased reactive oxygen species biosynthetic process], in Hippocampus, Cell Line, Transformed, Mitochondria (PMID 30817950)
- kaempferide inhibits the reaction [the compound results in increased reactive oxygen species biosynthetic process], in Hippocampus, Cell Line, Intracellular Space (PMID 31299294)
- kaempferol inhibits the reaction [the compound results in increased reactive oxygen species biosynthetic process], in Hippocampus, Cell Line, Intracellular Space (PMID 31299294)
- the compound affects reactive oxygen species metabolic process, in Hippocampus, Neurons, Cell Line, Transformed, Intracellular Space (PMID 36584933)
- [the compound affects reactive oxygen species metabolic process] which results in increased abundance of Reactive Oxygen Species, in Hippocampus, Neurons, Cell Line, Transformed, Intracellular Space (PMID 36584933)
- the compound results in increased reactive oxygen species metabolic process, in Bone Marrow, Mesenchymal Stem Cells, Cells, Cultured, Intracellular Space (PMID 38727095)
- [the compound results in increased reactive oxygen species metabolic process] which results in increased abundance of Reactive Oxygen Species, in Bone Marrow, Mesenchymal Stem Cells, Cells, Cultured, Intracellular Space (PMID 38727095)
- picein inhibits the reaction [[the compound results in increased reactive oxygen species metabolic process] which results in increased abundance of Reactive Oxygen Species], in Bone Marrow, Mesenchymal Stem Cells, Cells, Cultured, Intracellular Space (PMID 38727095)
- Quercetin inhibits the reaction [[the compound affects reactive oxygen species metabolic process] which results in increased abundance of Reactive Oxygen Species], in Hippocampus, Neurons, Cell Line, Transformed, Intracellular Space (PMID 36584933)
- Resveratrol inhibits the reaction [[the compound affects reactive oxygen species metabolic process] which results in increased abundance of Reactive Oxygen Species], in Hippocampus, Neurons, Cell Line, Transformed, Intracellular Space (PMID 36584933)
- artepillin C inhibits the reaction [the compound results in increased superoxide anion generation], in Hippocampus, Cell Line, Mitochondria (PMID 31299294)
- the compound results in increased superoxide anion generation, in Hippocampus, Cell Line, Mitochondria (PMID 31299294)
- kaempferol inhibits the reaction [the compound results in increased superoxide anion generation], in Hippocampus, Cell Line, Mitochondria (PMID 31299294)
- the compound results in decreased superoxide dismutase activity, in Bone Marrow, Mesenchymal Stem Cells, Cells, Cultured (PMID 38727095)
- picein inhibits the reaction [the compound results in decreased superoxide dismutase activity], in Bone Marrow, Mesenchymal Stem Cells, Cells, Cultured (PMID 38727095)
- the compound inhibits the reaction [Quercetin inhibits the reaction [[ochratoxin A affects urea metabolic process] which results in increased abundance of Urea]], in Serum (PMID 39053875)

Compound: erastin (MeSH C477224)
